ADP-D-ribosyl-[dinitrogen reductase] (cpd11833) in ModelSEED biochemistry

formula C22H33N10O15P2R2, charge -1, mass 741.0; SMILES *NC(=O)[C@H](CCC[NH+]=C(N)N[C@H]1O[C@H](COP(=O)([O-])OP(=O)([O-])OC[C@H]2O[C@@H](n3cnc4c(N)ncnc43)[C@H](O)[C@@H]2O)[C@@H](O)[C@H]1O)NC(*)=O

KEGG C01253

Formed in:
- NAD + [Dinitrogen reductase] <=> H+ + Nicotinamide + ADP-D-ribosyl-[dinitrogen reductase] (rxn06382, EC 2.4.2.37)
Consumed in:
- H2O + ADP-D-ribosyl-[dinitrogen reductase] <=> ADP-D-ribose + [Dinitrogen reductase] (rxn06381, EC 3.2.2.24)
- H2O + ADP-D-ribosyl-[dinitrogen reductase] <=> ADPribose + [Dinitrogen reductase] (rxn14034, EC 3.2.2.24)